IGKV2-29: pathway-derived functional interactions
Reactome functional interaction network. Organism: Homo sapiens.

- IGKV2-29 acts on [catalysis, same complex, shared input] VAV2, VAV3.
- IGKV2-29 acts on [catalysis] C2, C4A, C4B, GAB2, GRAP2, ITK, LAT, LAT2, LCP2, PRKCQ, RAC1, SHC1, TEC.
- IGKV2-29 acts on and is acted on by [activation, catalysis, same complex, shared input] C1QA, C1QB, C1QC.
- IGKV2-29 acts on and is acted on by [catalysis, same complex, shared input] BLNK, BTK, CD247, CD3G, CD79A, CD79B, FCGR1A, FCGR2A, FCGR3A, GRB2, IGHD, IGHG1, IGHG2, IGHG3, IGHG4, IGHM, IGHV, IGHV1-2, IGHV1-46, IGHV1-69, IGHV2-5, IGHV2-70, IGHV3-11, IGHV3-13, IGHV3-23, IGHV3-30, IGHV3-33, IGHV3-48, IGHV3-53, IGHV3-7, IGHV3-9, IGHV4-34, IGHV4-39, IGHV4-59, IGHV7-81, IGKC, NCK1, PLCG1, PLCG2, SH3KBP1, SOS1, VAV1.
- IGKV2-29 acts on and is acted on by [catalysis, shared input] IGKV1-12, IGKV1-16, IGKV1-17, IGKV1-33, IGKV1-39, IGKV1-5, IGKV1D-12, IGKV1D-16, IGKV2-30, IGKV2D-28, IGKV2D-30, IGKV2D-40, IGKV3-11, IGKV3-15, IGKV3-20, IGKV3D-20, IGKV4-1, IGKV5-2, IGLC1, IGLC2, IGLC3, IGLC6, IGLC7, IGLV, IGLV1-40, IGLV1-44, IGLV1-47, IGLV1-51, IGLV2-11, IGLV2-14, IGLV2-23, IGLV2-8, IGLV3-1, IGLV3-19, IGLV3-21, IGLV3-25, IGLV3-27, IGLV6-57, IGLV7-43, V1-11, V1-13, V1-16, V1-20, V1-3, V1-5, V1-7, V1-9, V2-11, V2-15, V2-17, V2-19, V2-8, V3-2, V3-3, V3-4, V4-1, V4-2, V4-6, V5-1, V5-4, V5-6.
- IGKV2-29 inhibits (-) and is acted on by [catalysis, inhibition, same complex] LYN.
- IGKV2-29 inhibits (-) and is acted on by [catalysis, inhibition] BLK, FYN.
- IGKV2-29 is acted on by [activation] CRP.
- IGKV2-29 is acted on by [catalysis, inhibition, same complex, shared input] SYK.
- IGKV2-29 is acted on by [catalysis] FGR, HCK, SRC, YES1.
- IGKV2-29 is functionally linked, without direction, to [same complex, same reaction, shared input] CD22, PTPN6.
- IGKV2-29 is functionally linked, without direction, to [same complex, shared input] CRK, DOCK1, ELMO1, ELMO2, FCAMR, FCER1A, FCER1G, FCGR2B, MS4A2, PIK3CA, PIK3CB, PIK3R1, PIK3R2, SERPING1.
- IGKV2-29 is functionally linked, without direction, to [same complex] AMBP, C1R, C1S, IGHA1, IGHA2, IGHE, JCHAIN.
- IGKV2-29 is functionally linked, without direction, to [shared input] ACTR2, ACTR3, ARPC1A, ARPC1B, ARPC2, ARPC3, ARPC4, ARPC5, MYH2, MYO1C.